POLR2B: innate immunity interactions
Curated in InnateDB. Organism: Homo sapiens.

POLR2B physically associates with the YTHDC2 promoter (physical association; YTHDC2 DNA). chromatin immunoprecipitation assay, hepatocyte, hepatoma cell, PMID 24269672
RNF2 (RING1B) physically associates with POLR2B (physical association). anti bait coimmunoprecipitation, epithelial cell, prostate gland, PMID 24457600